EGFR/TGFA and TGFB/CTGF Signaling in Neuroendocrine Neoplasia: Theoretical Therapeutic Targets
EGFR/TGFα and TGFβ/CTGF Signaling in Neuroendocrine Neoplasia: Theoretical Therapeutic Targets. M. Kidd, et al. Neuroendocrinology. ;97(1):35-44. PMC3684083, Fig. 2

Under physiological conditions, activation of TGFβR complex I and II following TGFβ binding results in G1 cell cycle arrest (through the inhibitory activity of P21WAF1/CIP1) (central panel). These effects are mediated via the serine threonine kinase of the receptor complex, SMAD2,3,4 activation (through phosphorylation) and nuclear targeting of these transcription factors. BMP receptors are also associated with activation of the SMAD cascade. In NENs (and other tumors e.g., glioblastomas), nuclear targeting of SMAD is inhibited and cross-activation of growth-stimulatory pathways occur including the RAS/RAF/MAPK signaling pathway and the PI3K/AKT/mTOR pathways. Under these circumstances, TGFβ switches to a pro-proliferative role. No preclinical or clinical studies have been conducted using TGFβRI inhibitors in NENs, while other studies have demonstrated the utility of targeting the mTOR pathway. Solid lines: good evidence for pathway activation; dotted lines: incomplete evidence.

Possible Homo sapiens genes, matched automatically to the figure's text: BMP2, TGFBR1, BRAF, SMAD2, SMAD3, SMAD4, MTOR
